LNCBRM (Homo sapiens): relations recorded in Comparative Toxicogenomics Database

LNCBRM is affected by Aflatoxin B2 alpha [PMID 30157460]; benzo[a]pyrene [PMID 30157460].